IFM1 (SGD:S000005383)
Organism: Saccharomyces cerevisiae S288C
Type: Gene Ontology causal activity model

Annotated activities:
- IFM1 has GTPase activity [direct assay: PMID 12729623]
- IFM1 acts in mitochondrial translation [mutant phenotype: PMID 1935960]
- IFM1 acts in translational initiation [sequence alignment: PMID 1935960]
- IFM1 has tRNA binding [direct assay: PMID 12729623]
- IFM1 has translation initiation factor activity [direct assay: PMID 15935987]
Other statements:
- IFM1 (located in cell periphery) [high throughput direct assay: PMID 26928762]
- IFM1 (located in mitochondrion) [high throughput direct assay: PMID 14576278]
- IFM1 (located in nucleus) [high throughput direct assay: PMID 26928762]